Published model iCB925: NAD Metabolism
Organism: an organism that the file does not name
6 reactions and 6 genes.
The model file names no subsystems; reactions are grouped by the subsystem or pathway that their identifiers have in BiGG, VMH, KEGG or MetaCyc, so a group may be only a fragment of its pathway.

1. Deamino-NAD+ nucleotidohydrolase (DNADDP), EC 3.6.1.22, 3.6.1.9
   dnad + h2o → amp + 2 h + nicrnt  (cytoplasm)
   Genes: Cbei_3282

2. 5'-nucleotidase (NT5C), EC 3.1.3.-, 3.1.3.5
   h2o + nicrnt → nicrns + pi  (cytoplasm)
   Genes: Cbei_1007

3. Nucleotide phosphatase (NP1), EC 2.4.2.1
   nicrns + pi ⇌ h + nac + r1p  (cytoplasm)
   Genes: Cbei_3125 or Cbei_4142

4. Purine nucleoside phosphorylase (PNP), EC 2.4.2, 2.4.2.1
   pi + rnam ⇌ h + ncam + r1p  (cytoplasm)
   Genes: Cbei_3125 or Cbei_4142

5. NMN synthetase (NMNS), EC 2.4.2.12
   nmn + ppi ⇌ h + ncam + prpp  (cytoplasm)
   Genes: Cbei_2078

6. Nicotinate-mononucleotide adenylyltransferase (NADS2), EC 6.3.5.1
   atp + dnad + gln-L + h2o → amp + glu-L + h + nad + ppi  (cytoplasm)
   Genes: Cbei_1044